UDP-N-acetyl-D-galactosamine + G13046 <=> UDP + G13350
KEGG reaction R13390

[Equation]
UDP-N-acetyl-D-galactosamine + G13046 <=> UDP + G13350

[Pathways]
- Glycosylphosphatidylinositol (GPI)-anchor biosynthesis (map00563)
- Metabolic pathways (map01100)

[Orthologs]
- post-GPI attachment to proteins factor 4 (PGAP4, TMEM246, K26235): human PGAP4

[Comment]
- GPI-specific GalNAc transferase

[References]
- Kinoshita T. Biosynthesis and biology of mammalian GPI-anchored proteins. Open Biol 10:190290 (2020) PMID:32156170
